Organism: Pediococcus pentosaceus ATCC 25745
Source: RegPrecise 3
Regulator type: RNA regulatory element
Size: 3 genes in 1 operons
Method: comparative genomics reconstruction; positions are relative to the first gene's start codon

Regulated operons:
- rplU-ysxB-rpmA. Element: CCACGCTACAACCGC... at -79 (score 57.9). Genes: rplU (PEPE_0811): LSU ribosomal protein L21p; ysxB (PEPE_0812): FIG139598: Potential ribosomal protein; rpmA (PEPE_0813): LSU ribosomal protein L27p.

Regulon: L21_leader regulon
Biological process: Ribosome biogenesis
Regulator family: RF00559
Regulog: L21_leader - Lactobacillaceae
